Fumonisins
organism not stated, Comparative Toxicogenomics Database, MeSH D037341

Effects on cell and tissue processes:
- Fumonisins results in increased positive regulation of reactive oxygen species biosynthetic process (PMID 26419546)
